cyclohexanone,NADPH:oxygen oxidoreductase (6-hydroxylating 1,2-lactonizing)
KEGG reaction R02231

[Equation]
Cyclohexanone + Oxygen + NADPH + H+ <=> epsilon-Caprolactone + NADP+ + H2O

[Compounds]
- H2O (C00001, H2O)
- NADPH (C00005, C21H30N7O17P3)
- NADP+ (C00006, C21H29N7O17P3)
- Oxygen (C00007, O2)
- H+ (C00080, H)
- Cyclohexanone (C00414, C6H10O)
- epsilon-Caprolactone (C01880, C6H10O2)

[Substrate-product pairs]
- NADPH / NADP+ (RC00001)
- Cyclohexanone / epsilon-Caprolactone (RC00662)

[Pathways]
- Caprolactam degradation (map00930)
- Microbial metabolism in diverse environments (map01120)
- Degradation of aromatic compounds (map01220)

[Enzymes]
- cyclohexanone monooxygenase (EC 1.14.13.22)

[Orthologs]
- cyclohexanone monooxygenase (chnB, K03379)

[Cross-references]
- RHEA: 24071
